Reaction: H2O + Phe-Pro-2-naphthylamide <-> 2-Naphthylamine + Phe-Pro (SABIO-RK)

Homo sapiens: dipeptidyl-peptidase IV (EC 3.4.14.5), DPP4 (P27487). Source: Isolation and characterization of dipeptidyl peptidase IV from human placenta (PMID 6751824).
  H2O + Phe-Pro-2-naphthylamide => 2-Naphthylamine + Phe-Pro; tissue placenta; pH 8, 37 °C; Vmax 0.001533 katal g^-1, Km(Phe-Pro-2-naphthylamide) 1.9e-05 M, kcat/Km(Phe-Pro-2-naphthylamide) 9.68e+06 M^-1 s^-1